EXT1 (Homo sapiens): relations recorded in Recon X
Pathway Commons derived these pairs by rule from the database's reactions. Any PMIDs belong to those reactions, and may not test the pair.

EXT1 catalyses a step that follows the step catalysed by EXTL1 [PMID 7550340, 8782816, 9037597, 9473480, 9479495, 9620772 and 5 more]; EXTL3 [PMID 7550340, 8782816, 9037597, 9450183, 9473480, 9479495 and 7 more]; SLC35D2 [PMID 6496574, 7550340, 7711731, 8782816, 8894688, 8981950 and 18 more].
EXT1 catalyses a step that precedes the step catalysed by ENTPD4 [PMID 7550340, 8782816, 9037597, 9473480, 9479495, 9556635 and 8 more]; EXTL1 [PMID 7550340, 8782816, 9037597, 9473480, 9479495, 9620772 and 5 more]; EXTL3 [PMID 7550340, 8782816, 9037597, 9473480, 9479495, 9620772 and 5 more]; GLCE [PMID 7550340, 7601448, 8782816, 9037597, 9230113, 9473480 and 11 more]; NDST1 [PMID 7550340, 7601448, 8782816, 9037597, 9230113, 9473480 and 11 more]; NDST2 [PMID 7550340, 7601448, 8782816, 9037597, 9230113, 9473480 and 11 more]; NDST3 [PMID 7550340, 7601448, 8782816, 9037597, 9230113, 9473480 and 11 more]; NDST4 [PMID 7550340, 7601448, 8782816, 9037597, 9230113, 9473480 and 11 more].
EXT1 controls consumption of UDP-N-acetyl-alpha-D-glucosamine(2-) [PMID 6496574, 7550340, 7711731, 8782816, 8894688, 8981950 and 15 more]; UDP-alpha-D-glucuronate(3-) [PMID 6496574, 7550340, 7711731, 8782816, 8894688, 8981950 and 10 more].
EXT1 controls production of UDP(3-) [PMID 7550340, 8782816, 9037597, 9463333, 9473480, 9479495 and 7 more].
EXT1 is in a complex with EXT2 [PMID 10639137, 14681455, 36402845, 36593275].